Organism: Hylobates agilis (Agile gibbon)

Member: Cytochrome c oxidase subunit 4 isoform 1, mitochondrial, gene COX4I1, UniProt O46580
  Location: Mitochondrion inner membrane; Single-pass membrane protein
  Function: Component of the cytochrome c oxidase, the last enzyme in the mitochondrial electron transport chain which drives oxidative phosphorylation. The respiratory chain contains 3 multisubunit complexes succinate dehydrogenase (complex II, CII), ubiquinol-cytochrome c oxidoreductase (cytochrome b-c1 complex, complex III, CIII) and cytochrome c oxidase (complex IV, CIV), that cooperate to transfer electrons derived from NADH and succinate to molecular oxygen, creating an electrochemical gradient over the inner membrane that drives transmembrane transport and the ATP synthase. Cytochrome c oxidase is the component of the respiratory chain that catalyzes the reduction of oxygen to water. Electrons originating from reduced cytochrome c in the intermembrane space (IMS) are transferred via the dinuclear copper A center (CU(A)) of subunit 2 and heme A of subunit 1 to the active site in subunit 1, a binuclear center (BNC) formed by heme A3 and copper B (CU(B)). The BNC reduces molecular oxygen to 2 water molecules using 4 electrons from cytochrome c in the IMS and 4 protons from the mitochondrial matrix.
  Evidence for the pathway: by similarity
Member: Cytochrome c oxidase subunit 8A, mitochondrial, gene COX8A, UniProt Q862Z9
  Location: Mitochondrion inner membrane; Single-pass membrane protein
  Function: Component of the cytochrome c oxidase, the last enzyme in the mitochondrial electron transport chain which drives oxidative phosphorylation. The respiratory chain contains 3 multisubunit complexes succinate dehydrogenase (complex II, CII), ubiquinol-cytochrome c oxidoreductase (cytochrome b-c1 complex, complex III, CIII) and cytochrome c oxidase (complex IV, CIV), that cooperate to transfer electrons derived from NADH and succinate to molecular oxygen, creating an electrochemical gradient over the inner membrane that drives transmembrane transport and the ATP synthase. Cytochrome c oxidase is the component of the respiratory chain that catalyzes the reduction of oxygen to water. Electrons originating from reduced cytochrome c in the intermembrane space (IMS) are transferred via the dinuclear copper A center (CU(A)) of subunit 2 and heme A of subunit 1 to the active site in subunit 1, a binuclear center (BNC) formed by heme A3 and copper B (CU(B)). The BNC reduces molecular oxygen to 2 water molecules using 4 electrons from cytochrome c in the IMS and 4 protons from the mitochondrial matrix.
  Evidence for the pathway: by similarity

Pathway: oxidative phosphorylation (energy metabolism) in Hylobates agilis (Agile gibbon).
